EC 3.4.21.73: u-Plasminogen activator (BRENDA) (part 1 of 7)
Reaction: Specific cleavage of Arg-/-Val bond in plasminogen to form plasmin
Class: Hydrolases > Acting on peptide bonds (peptidases) > Serine endopeptidases
Synonyms: EC 3.4.21.31, EC 3.4.99.26, Plasminogen activator, urokinase-type, Double-chain urokinase-type plasminogen activator, Two-chain urokinase-type plasminogen activator, Urokinase plasminogen activator, Urokinase-type plasminogen activator, Urokinase, Urinary plasminogen activator, Cellular plasminogen activator, uPA, u-PA, Abbokinase, Urinary esterase A, U-plasminogen activator, UK, urokinase type plasminogen activator, urokinase-type PA, urokine-type plasminogen activator, PLAU, urokinase-plasminogen activator, urokinase-type plasminogen, urokinase-type plasmin activator, urokinase-type Plg activator, uPA-type Plg activator

Loskutoff, D.J.; Schleef, R.R. Plasminogen activators and their inhibitors (1988), Methods Enzymol., 163, 293-302.
Organisms: Homo sapiens
Substrates and products: plasminogen + H2O -> plasmin + ?
Inhibitors (-): alpha-Benzylsulfonyl-p-aminophenylalanine; Endothelial cell/platelet type plasminogen activator inhibitor
Source tissue: urine

Saksela, O.; Rifkin, D.B. Cell-associated plasminogen activation: regulation and physiological functions (1988), Annu. Rev. Cell Biol., 4, 93-126.
Organisms: Homo sapiens, Rattus norvegicus
Natural substrates and products: plasminogen + H2O -> ? (physiological function) [Homo sapiens, Rattus norvegicus]
Substrates and products: plasminogen + H2O -> plasmin + ? [Homo sapiens, Rattus norvegicus]
Inhibitors (-): plasminogen activator inhibitor 1 (human) [Homo sapiens]; Plasminogen activator inhibitor 2 [Homo sapiens]; Protease nexin I [Homo sapiens]
Source tissue: A-431 cell [Homo sapiens]; ECV304 cell [Homo sapiens]; ovary [Rattus norvegicus]

Saksela, O. Plasminogen activation and regulation of pericellular proteolysis (1985), Biochim. Biophys. Acta, 823, 35-65.
Organisms: Homo sapiens, Mus musculus
Natural substrates and products: plasminogen + H2O -> ? (physiological function) [Mus musculus, Homo sapiens]
Substrates and products: plasminogen + H2O -> plasmin + ? (Glu-plasminogen, the native form of human plasminogen) [Mus musculus, Homo sapiens]
Inhibitors (-): alpha-1-Proteinase inhibitor [Homo sapiens]; alpha-2-Macroglobulin [Homo sapiens]; antithrombin [Homo sapiens]; Fast-acting uPA inhibitor in plasma [Homo sapiens]; Protease nexin I [Homo sapiens]
Source tissue: kidney [Mus musculus, Homo sapiens]; prostate gland [Mus musculus]; seminal plasma [Homo sapiens]; urine [Homo sapiens]

Lijnen, H.R.; van Hoef, B.; Nelles, L.; Collen, D. Plasminogen activation with single-chain urokinase-type plasminogen activator (scu-PA). Studies with active site mutagenized plasminogen (Ser740----Ala) and plasmin-resistant scu-PA (Lys158----Glu) (1990), J. Biol. Chem., 265, 5232-5236.
Organisms: Homo sapiens
Protein: recombinant plasmin-resistant mutant of single-chain uPA obtained by site-specific mutagenesis of Lys158 to Glu
Substrates and products: plasminogen + H2O -> plasmin + ?
Cloning: expression in Escherichia coli

Takahashi, K.; Kwaan, H.C.; Koh, E.; Tanabe, M. Enzymatic properties of the phosphorylated urokinase-type plasminogen activator isolated from a human carcinomatous cell line (1992), Biochem. Biophys. Res. Commun., 182, 1473-1481.
Organisms: Homo sapiens
Substrates and products: L-diglutamyl-glycyl-L-arginine-4-nitroanilide + H2O -> L-diglutamyl-glycyl-L-arginine + 4-nitroaniline; plasminogen + H2O -> plasmin + ? (product: generation of 2 polypeptides, one of 80000 MW (A-chain), and the other of 27000 MW (B-chain))
Inhibitors (-): concanavalin A; plasminogen activator inhibitor 1 (phosphorylated uPA is less sensitive to inhibition than nonphosphorylated uPA); Plasminogen activator inhibitor 2
KM: 0.000243 mM for plasminogen (pH 7.5, nonphosphorylated uPA); 0.017 mM for plasminogen (pH 7.5, phosphorylated uPA); 0.297 mM for L-diglutamyl-glycyl-L-arginine-4-nitroanilide (pH 8.8, phosphorylated uPA); 0.392 mM for L-diglutamyl-glycyl-L-arginine-4-nitroanilide (pH 7.5, phosphorylated uPA); 0.438 mM for L-diglutamyl-glycyl-L-arginine-4-nitroanilide (pH 8.8, nonphosphorylated uPA); 0.608 mM for L-diglutamyl-glycyl-L-arginine-4-nitroanilide (pH 7.5, nonphosphorylated uPA)
kcat: 0.0075 s-1 for L-diglutamyl-glycyl-L-arginine-4-nitroanilide (pH 8.8, nonphosphorylated uPA); 0.0113 s-1 for L-diglutamyl-glycyl-L-arginine-4-nitroanilide (pH 7.5, nonphosphorylated uPA); 0.0383 s-1 for plasminogen (pH 7.5, nonphosphorylated uPA)
Source tissue: A-431 cell; Detroit 562 cell; ECV304 cell; urine
pH optimum: 7.5-9.5 (phosphorylated uPA); 8.8-9.5 (nonphosphorylated uPA)

Yoshimoto, M.; Ushiyama, Y.; Sakai, M.; Tamaki, S.; Hara, H.; Takahashi, K.; Sawasaki, Y.; Hanada, K. Characterization of single chain urokinase-type plasminogen activator with a novel amino-acid substitution in the kringle structure (1996), Biochim. Biophys. Acta, 1293, 83-89.
Organisms: Homo sapiens
Protein: single chain form
Substrates and products: plasminogen + H2O -> plasmin + ?
Source tissue: A-431 cell; Detroit 562 cell; ECV304 cell (established by a spontaneous transformation of endothelial cells of a human umbilical vein, with a novel substitution in the kringle structure)
Molecular weight: nucleotide and deduced amino acid sequence

Magdolen, V.; Rettenberger, P.; Koppitz, M.; Goretzki, L.; Kessler, H.; Weidle, U.H.; König, B.; Graeff, H.; Schmitt, M.; Wilhelm, O. Systematic mutational analysis of the receptor-binding region of the human urokinase-type plasminogen activator (1996), Eur. J. Biochem., 237, 743-751.
Organisms: Homo sapiens
Substrates and products: plasminogen + H2O -> plasmin + ?
Molecular weight: amino-terminal fragment; systematic mutational analysis of the receptor-binding region
Cloning: amino-terminal fragment of human uPA cloned and expressed in Saccharomyces cerevisiae

Schmitt, M.; Jänicke, F.; Moniwa, N.; Chucholowski, N.; Pache, L.; Graeff, H. Tumor-associated urokinase-type plasminogen activator: biological and clinical significance (1992), Biol. Chem. Hoppe-Seyler, 373, 611-622.
Organisms: Homo sapiens
Natural substrates and products: plasminogen + H2O -> ? (the enzyme mediates pericellular proteolysis during cell migration and tissue remodelling under physiological and pathophysiological conditions)
Substrates and products: plasminogen + H2O -> plasmin + ?
Inhibitors (-): plasminogen activator inhibitor 1; Plasminogen activator inhibitor 2; Protease nexin I; Protein C inhibitor
Source tissue: alveolar cell; fibroblast; keratinocyte; kidney (tubule cells); phagocyte (granulocytes, monocytes)
Subunits: the two-polypeptide of the high-molecular-weight two-chain form are linked by disulfide bonds; A-chain MW 20000 and B-chain MW 32000
Molecular weight: plasmin, plasma kallikrein, trypsin, thermolysin and cathepsin B and L cleave pro-uPA at the peptide bond Lys158-Ile159 which converts pro-uPA into the enzymatically active high-molecular weight two-chain form; 52000 Da (human, high-molecular weight two-chain form)

Wang, C.I.; Yang, Q.; Craik, C.S. Isolation of a high affinity inhibitor of urokinase-type plasminogen activator by phage display of ecotin (1995), J. Biol. Chem., 270, 12250-12256.
Organisms: Homo sapiens, Mammalia
Protein: commercial preparation of low-molecular weight uPA from American Diagnostica [Homo sapiens, Mammalia]
Substrates and products: plasminogen + H2O -> plasmin + ? [Homo sapiens]
Inhibitors (-): ecotin (inhibits uPA almost 10000-fold less efficiently than trypsin, ecotin is expressed on the surface of filamentous bacteriophage, each of the selected ecotin variants (M84R, M84K, M84R/M85R and M84R/M85K) exhibits increased affinity for uPA when compared to wild-type ecotin, with ecotin M84R/M85R showing 2800-fold increase in binding affinity) [Homo sapiens]; Trypsin [Homo sapiens]

Lijnen, H.R.; De Cock, F.; Collen, D. Characterization of the binding of urokinase-type plasminogen activator (u-PA) to plasminogen, to plasminogen-activator inhibitor-1 and to the u-PA receptor (1994), Eur. J. Biochem., 224, 567-574.
Organisms: Homo sapiens, Mammalia
Protein: recombinant 54000 MW scuPA, plasmin-resistant rscuPA with Lys158 mutagenized to Glu and a 32000 MW form of rscuPA consisting of Leu144-Leu411 are obtained by expression of cDNA in Chinese hamster ovary cells [Homo sapiens, Mammalia]
Substrates and products: binding of single-chain uPA moiety to its substrate plasminogen occurs with lower affinity compared to binding of the two-chain uPA moiety [Homo sapiens]; the enzyme cleaves its cellular receptor between domains 1 and 2 [Homo sapiens]; plasminogen + H2O -> plasmin + ? [Homo sapiens]
Inhibitors (-): plasminogen activator inhibitor 1 (binding of single-chain uPA moiety to the inhibitor occurs with lower affinity compared to binding of the two-chain uPA moiety) [Homo sapiens]

Li, Y.; Bokman, A.M.; Llinas, M.; Smith, R.A.G.; Dobson, C.M. Solution structure of the kringle domain from urokinase-type plasminogen activator (1994), J. Mol. Biol., 235, 1548-1559.
Organisms: Homo sapiens
Protein: from Sandoz, Nürnberg
Substrates and products: plasminogen + H2O -> plasmin + ?
Crystal structure: solution structure of the kringle domain

Keski-Oja, J.; Lohi, J.; Tuuttila, A.; Tryggvason, K.; Vartio, T. Proteolytic processing of the 72,000-Da type IV collagenase by urokinase plasminogen activator (1992), Exp. Cell Res., 202, 471-476.
Organisms: Homo sapiens
Protein: Calbiochem
Natural substrates and products: plasminogen + H2O -> ? (potential role for uPA is a direct regulation of metalloproteinases-mediated extracellular proteolysis via the cleavage of the 72000 MW gelatinase/type IV collagenase to an 62000 MW form)
Substrates and products: plasminogen + H2O -> plasmin + ?

Li, X.K.; Lijnen, H.R.; Nelles, L.; Hu, M.H.; Collen, D. Biochemical properties of recombinant mutants of nonglycosylated single chain urokinase-type plasminogen activator (1992), Biochim. Biophys. Acta, 1159, 37-43.
Organisms: Homo sapiens, Mammalia
Protein: recombinant single chain urokinase-type plasminogen activator is home-made by expression of uPA cDNA in Chinese hamster ovary cells [Homo sapiens, Mammalia]
Substrates and products: plasminogen + H2O -> plasmin + ? [Homo sapiens]

Hoyer-Hansen, G.; Ronne, E.; Solberg, H.; Behrendt, N.; Ploug, M.; Lund, L.R.; Ellis, V.; Dano, K. Urokinase plasminogen activator cleaves its cell surface receptor releasing the ligand-binding domain (1992), J. Biol. Chem., 267, 18224-18229.
Organisms: Homo sapiens, Mammalia
Protein: uPA from Serono and low-molecular weight uPa from Le Petit [Homo sapiens, Mammalia]
Substrates and products: Cellular receptor of urokinase-type plasminogen activator + H2O -> ? (cleavage between domains 1 and 2 generating a cell-associated variant of the receptor of urokinase-type plasminogen activator without ligand-binding properties, uPA catalyzed cleavage does not require binding of the protease to the receptor through its epidermal growth factor-like receptor-binding domain, low-molecular weight uPA lacking this domain also cleaves the substrate) [Homo sapiens]; plasminogen + H2O -> plasmin + ? [Homo sapiens]

Franco, P.; Mastronicola, M.R.; De Cesare, D.; Nolli, M.L.; Wun, T.C.; Verde, P.; Blasi, F.; Stoppelli, M.P. Separation and characterization of nonphosphorylated and serine-phosphorylated urokinase. Catalytic properties and sensitivity to plasminogen activator inhibitor type 1 (1992), J. Biol. Chem., 267, 19369-19372.
Organisms: Homo sapiens
Protein: nonphosphorylated and phosphorylated on serine
Substrates and products: plasminogen + H2O -> plasmin + ?
Inhibitors (-): plasminogen activator inhibitor 1 (phosphorylated enzyme is inhibited 50% at a concentration 4fold higher than nonphosphorylated enzyme)
KM: 0.00092 mM for plasminogen (phosphorylated enzyme); 0.001 mM for plasminogen (nonphosphorylated enzyme)
kcat: 12.4 s-1 for plasminogen (nonphosphorylated enzyme); 14.1 s-1 for plasminogen (phosphorylated enzyme)
Source tissue: A-431 cell (A431 epidermoid carcinoma cells); Detroit 562 cell; ECV304 cell

Davidow, L.S.; Dumais, D.R.; Smyth, A.P.; Greer, J.; Moir, D.T. Mutations affecting the activity of urokinase-type plasminogen activator (1991), Protein Eng., 4, 923-928.
Organisms: Saccharomyces cerevisiae
Substrates and products: plasminogen + H2O -> plasmin + ?
Cloning: mutagenesis throughout the single-chain urokinase-type plasminogen activator; mutation affecting the activity

Novokhatny, V.; Medved, L.; Mazar, A.; Marcotte, P.; Henkin, J.; Ingham, K. Domain structure and interactions of recombinant urokinase-type plasminogen activator (1992), J. Biol. Chem., 267, 3878-3885.
Organisms: Homo sapiens, Mammalia
Protein: high-molecular weight uPA expressed in SP2/0 cell culture from Abbott Biotech; low-molecular weight uPA, Abbokinase, from Abbott Labs, North Chicago [Homo sapiens, Mammalia]
Substrates and products: plasminogen + H2O -> plasmin + ? [Homo sapiens]
Subunits: exists in single and two-chain forms, domain structure and interactions of recombinant urokinase-type plasminogen activator [Homo sapiens]; the enzyme is composed of an epidermal growth factor-like, a kringle and a serine protease module [Homo sapiens]
Purification: high-molecular weight uPA expressed in SP2/0 cell culture [Homo sapiens]

Chao, J. Purification and characterization of rat urinary esterase A, a plasminogen activator (1983), J. Biol. Chem., 258, 4434-4439.
Organisms: Rattus norvegicus
Substrates and products: kininogen + H2O -> kinin + ?; lyses fibrin clots containing plasminogen but not plasminogen-free fibrin; N-benzyloxycarbonyl-Gly-Gly-Arg-7-amido-4-trifluoromethylcoumarin + H2O -> N-benzyloxycarbonyl-Gly-Gly-Arg + 7-amino-4-trifluoromethylcoumarin; plasminogen + H2O -> plasmin + ?
Inhibitors (-): alpha-1-antitrypsin; antipain; Aprotinin; benzamidine; D-Phe-Phe-ArgCH2Cl; leupeptin; Lima bean trypsin inhibitor; Pentamidine; phenylmethanesulfonyl fluoride; Soybean trypsin inhibitor
KM: 0.053 mM for N-benzyloxycarbonyl-Gly-Gly-Arg-7-amido-4-trifluoromethylcoumarin
Source tissue: urine
Subunits: x * 15800 + x * 14200 + x * 8850 + x * 8550, SDS-PAGE under reducing conditions, x * 24500 + x * 23000, SDS-PAGE under nonreducing conditions
Molecular weight: 8550 Da (x * 15800 + x * 14200 + x * 8850 + x * 8550, SDS-PAGE under reducing conditions, x * 24500 + x * 23000, SDS-PAGE under nonreducing conditions); 8850 Da (x * 15800 + x * 14200 + x * 8850 + x * 8550, SDS-PAGE under reducing conditions, x * 24500 + x * 23000, SDS-PAGE under nonreducing conditions); 14200 Da (x * 15800 + x * 14200 + x * 8850 + x * 8550, SDS-PAGE under reducing conditions, x * 24500 + x * 23000, SDS-PAGE under nonreducing conditions); 15800 Da (x * 15800 + x * 14200 + x * 8850 + x * 8550, SDS-PAGE under reducing conditions, x * 24500 + x * 23000, SDS-PAGE under nonreducing conditions); 23000 Da (x * 15800 + x * 14200 + x * 8850 + x * 8550, SDS-PAGE under reducing conditions, x * 24500 + x * 23000, SDS-PAGE under nonreducing conditions); 24500 Da (x * 15800 + x * 14200 + x * 8850 + x * 8550, SDS-PAGE under reducing conditions, x * 24500 + x * 23000, SDS-PAGE under nonreducing conditions)
pH optimum: 8.5-9
Thermal stability: 55 °C (30-60 min, 72-82% loss of activity)
Stability: Unstable to dilution
Storage: -20°C, 0.01 M sodium phosphate buffer, pH 7.0, 0.2 mg/ml enzyme concentration, stable
Names used: Urinary esterase A

Hamelin, J.; Sarmientos, P.; Orsini, G.; Galibert, F. Implication of cysteine residues in the activity of single-chain urokinase-plasminogen activator (1993), Biochem. Biophys. Res. Commun., 194, 978-985.
Organisms: Homo sapiens
Protein: single-chain uPA
Natural substrates and products: plasminogen + H2O -> ? (key enzyme in the thrombolytic cascade converting plasminogen into plasmin, which in turn degrades thrombus fibrin)
Substrates and products: disulfide bridges in the catalytic domain are essential for maintaining amidolytic and fibrinolytic activity; plasminogen + H2O -> plasmin + ?
Cloning: expression in Escherichia coli

Spraggon, G.; Phillips, C.; Nowak, U.K.; Ponting, C.P.; Saunders, D.; Dobson, C.M.; Stuart, D.I.; Jones, E.Y. The crystal structure of the catalytic domain of human urokinase-type plasminogen activator (1995), Structure, 3, 681-691.
Organisms: Homo sapiens
Natural substrates and products: plasminogen + H2O -> ? (the enzyme promotes fibrinolysis by catalyzing the conversion of plasminogen to plasmin); plasminogen + H2O -> ? (when localized to the external cell surface it contributes to tissue remodelling and cellular migration)
Substrates and products: plasminogen + H2O -> plasmin + ?
Inhibitors (-): Glu-Gly-Arg chloromethyl ketone
Crystal structure: crystal structure of the catalytic domain of the recombinant nonglycosylated human uPA, complexed with the inhibitor Glu-Gly-Arg chloromethyl ketone at 2.5 A

Pawse, A.R.; Tarachand, U. Characterization of urokinase-type plasminogen activator of rat decidual tissue (1994), Biochem. Mol. Biol. Int., 33, 775-784.
Organisms: Rattus norvegicus
Substrates and products: plasminogen + H2O -> plasmin + ?
Inhibitors (-): Anti-uPA IgG
Source tissue: decidua
Subunits: x * 45000, SDS-PAGE, rat
Molecular weight: 45000 Da (rat, HPLC gel filtration)
pH optimum: 7.5
Thermal stability: 42 °C (10 min, stable up to)

Bergstrom, R.C.; Coombs, G.S.; Ye, S.; Madison, E.L.; Goldsmith, E.J.; Corey, D.R. Binding of nonphysiological protein and peptide substrates to proteases: differences between urokinase-type plasminogen activator and trypsin and contributions to the evolution of regulated proteolysis (2003), Biochemistry, 42, 5395-5402.
Organisms: Homo sapiens
Protein: human
Substrates and products: GSGRSA + H2O -> GSGR + Ser-Ala; HYGRSA + H2O -> HYGR + Ser-Ala; PFGRSA + H2O -> PFGR + Ser-Ala; QRGRSA + H2O -> QRGR + Ser-Ala; YGAKAY + H2O -> YGAK + Ala-Tyr
KM: 0.014 mM for PFGRSA (pH 7.5, 37°C, protein substrate); 0.03 mM for HYGRSA (pH 7.5, 37°C, protein substrate); 0.052 mM for GSGRSA (pH 7.5, 37°C, protein substrate); 0.13 mM for QRGRSA (pH 7.5, 37°C, protein substrate); 0.13 mM for YGAKAY (pH 7.5, 37°C, protein substrate); 0.6 mM for GSGRSA (pH 7.5, 37°C, peptide substrate); 2.18 mM for QRGRSA (pH 7.5, 37°C, peptide substrate); 2.2 mM for PFGRSA (pH 7.5, 37°C, peptide substrate); 2.3 mM for YGAKAY (pH 7.5, 37°C, peptide substrate); 3.8 mM for HYGRSA (pH 7.5, 37°C, peptide substrate)
Variants: S195A/C122S/N145D (inactive variant)
Names used: Urokinase-type plasminogen activator

Katz, B.A.; Mackman, R.; Luong, C.; Radika, K.; Martelli, A.; Sprengeler, P.A.; Wang, J.; Chan, H.; Wong, L. Structural basis for selectivity of a small molecule, S1-binding, submicromolar inhibitor of urokinase-type plasminogen activator (2000), Chem. Biol., 7, 299-312.
Organisms: Homo sapiens
Protein: human
Inhibitors (-): 4-iodobenzo[b]thiophene-2-carboxamidine (APC-6860, competitive inhibition); benzamidine; benzo[b]thiophene-2-carboxamidine (APC-7377); thieno[2,3-b]pyridine-2-carboxamidine (APC-7538)
Ki: 0.00021 mM for 4-iodobenzo[b]thiophene-2-carboxamidine (pH 7.4, 37°C); 0.0023 mM for benzo[b]thiophene-2-carboxamidine (pH 7.4, 37°C); 0.063 mM for thieno[2,3-b]pyridine-2-carboxamidine (pH 7.4, 37°C); 0.097 mM for benzamidine (pH 7.4, 37°C)
Crystal structure: crystallized by vapor diffusion in hanging drops in complex with 4-iodobenzo[b]thiophene-2-carboxamidine and benzamidine, space group C2, ProteinDataBank accession code 1C5Z for uPA-benzamidine, 1C5Y for uPA-thieno[2,3-b]pyridine-2-carboxamidine
Cloning: cloning of low molecular weight uPA, expression in Pichia pastoris
Purification: recombinant enzyme
Application: medicine (associated with tumor metastasis and invasion, selective inhibitors of uPA may have potential as therapeutically useful drugs for prostate, breast and other cancers)
Names used: Urokinase-type plasminogen activator

Sun, Z.; Jiang, Y.; Ma, Z.; Wu, H.; Liu, B.F.; Xue, Y.; Tang, W.; Chen, Y.; Li, C.; Zhu, D.; Gurewich, V.; Liu, J.N.; Zhong, M.; Xu, Y. Identification of a flexible loop region (297-313) of urokinase-type plasminogen activator, which helps determine its catalytic activity (1997), J. Biol. Chem., 272, 23818-23823.
Organisms: Homo sapiens
Protein: human
Natural substrates and products: plasminogen + H2O -> plasmin + ? (principal function is fibrinolysis, u-PA also been implicated in other physiological functions such as embryogenesis, cell migration, tissue remodeling, ovulation, and wound healing)
Substrates and products: urokinase-type plasminogen activator includes its single-chain zymogen, pro-urokinase and two-chain enzyme urokinase; plasminogen + H2O -> plasmin + ?; S2444 + H2O -> pyroGlu-Gly-Arg + 4-nitroaniline (i.e. 5-oxo-L-Pro-Gly-L-Arg-p-nitroanilide)
KM: 0.051 mM for S2444 (pH 7.4, 25°C, wild-type and mutant E301A, single-chain activator); 0.052 mM for S2444 (pH 7.4, 25°C, mutant K300H, single-chain activator); 0.053 mM for S2444 (pH 7.4, 25°C, mutant S303E, single-chain activator); 0.054 mM for S2444 (pH 7.4, 25°C, mutant K300A and K313A, single-chain activator); 0.055 mM for S2444 (pH 7.4, 25°C, mutant E301H, single-chain activator); 0.058 mM for S2444 (pH 7.4, 25°C, mutant Y306G, single-chain activator); 0.059 mM for S2444 (pH 7.4, 25°C, mutant K300W, single-chain activator); 0.06 mM for S2444 (pH 7.4, 25°C, mutant E301D, single-chain activator); 0.074 mM for S2444 (pH 7.4, 25°C, mutant K300W, two-chain activator); 0.075 mM for S2444 (pH 7.4, 25°C, mutant K300H, two-chain activator); 0.077 mM for S2444 (pH 7.4, 25°C, mutant K300A and S303E, two-chain activator); 0.078 mM for S2444 (pH 7.4, 25°C, wild-type, two-chain activator); 0.08 mM for S2444 (pH 7.4, 25°C, mutant K313A, two-chain activator); 0.082 mM for S2444 (pH 7.4, 25°C, mutant E301D, two-chain activator); 0.085 mM for S2444 (pH 7.4, 25°C, mutant Y306G, two-chain activator); 0.087 mM for S2444 (pH 7.4, 25°C, mutant E301A, two-chain activator); 0.089 mM for S2444 (pH 7.4, 25°C, mutant E301H, two-chain activator)
kcat: 0.0077 s-1 for S2444 (pH 7.4, 25°C, mutant K300A, single-chain activator); 0.0085 s-1 for S2444 (pH 7.4, 25°C, mutant K300W, single-chain activator); 0.027 s-1 for S2444 (pH 7.4, 25°C, mutant E301A, single-chain activator); 0.029 s-1 for S2444 (pH 7.4, 25°C, mutant Y306G, single-chain activator); 0.047 s-1 for S2444 (pH 7.4, 25°C, mutant E301D, single-chain activator); 0.065 s-1 for S2444 (pH 7.4, 25°C, mutant K300H, single-chain activator); 0.32 s-1 for S2444 (pH 7.4, 25°C, mutant S303E, single-chain activator); 0.32 s-1 for S2444 (pH 7.4, 25°C, wild-type, single-chain activator); 0.33 s-1 for S2444 (pH 7.4, 25°C, mutant K313A, single-chain activator); 1.5 s-1 for S2444 (pH 7.4, 25°C, mutant E301H, single-chain activator); 22 s-1 for S2444 (pH 7.4, 25°C, mutant Y306G, two-chain activator); 27 s-1 for S2444 (pH 7.4, 25°C, mutant K300W, two-chain activator); 60 s-1 for S2444 (pH 7.4, 25°C, mutant K300A, two-chain activator); 83 s-1 for S2444 (pH 7.4, 25°C, mutant E301H, two-chain activator); 180 s-1 for S2444 (pH 7.4, 25°C, wild-type and mutant S303E, two-chain activator); 190 s-1 for S2444 (pH 7.4, 25°C, mutant K313A, two-chain activator); 200 s-1 for S2444 (pH 7.4, 25°C, mutant E301A, two-chain activator); 270 s-1 for S2444 (pH 7.4, 25°C, mutant E301D, two-chain activator); 350 s-1 for S2444 (pH 7.4, 25°C, mutant K300H, two-chain activator)
Variants: E301A (site-directed mutagenesis); E301D (site-directed mutagenesis); E301H (site-directed mutagenesis); K300A (site-directed mutagenesis); K300H (site-directed mutagenesis); K300W (site-directed mutagenesis); K313A (site-directed mutagenesis); S303E (site-directed mutagenesis); Y306G (site-directed mutagenesis)
Cloning: cDNA cloning
Names used: UK; Urokinase-type plasminogen activator

Verner, E.; Katz, B.A.; Spencer, J.R.; Allen, D.; Hataye, J.; Hruzewicz, W.; Hui, H.C.; Kolesnikov, A.; Li, Y.; Luong, C.; Martelli, A.; Radika, K.; Rai, R.; She, M.; Shrader, W.; Sprengeler, P.A.; Trapp, S.; Wang, J.; Young, W.B.; Mackman, R.L. Development of serine protease inhibitors displaying a multicentered short 2.3 ANG hydrogen bond binding mode: inhibitors of urokinase-type plasminogen activator and factor Xa (2001), J. Med. Chem., 44, 2753-2771.
Organisms: Homo sapiens
Protein: human
Inhibitors (-): 2-(1-hydroxynaphthalen-2-yl)-1-H-benzoimidazole-5-carboxamidine; 2-(2,6-dihydroxyphenyl)-1-H-benzoimidazole-5-carboxamidine; 2-(2-hydroxy-3-bromo-5-methylphenyl)-1-H-benzoimidazole-5-carboxamidine; 2-(2-hydroxy-3-bromophenyl)-1-H-benzoimidazole-5-carboxamidine; 2-(2-hydroxy-3-fluorophenyl)-1-H-benzoimidazole-5-carboxamidine; 2-(2-hydroxy-3-methoxyphenyl)-1-H-benzoimidazole-5-carboxamidine; 2-(2-hydroxy-3-methylphenyl)-1-H-benzoimidazole-5-carboxamidine; 2-(2-hydroxy-3-nitrophenyl)-1-H-benzoimidazole-5-carboxamidine; 2-(2-hydroxy-4-diethylaminophenyl)-1-H-benzoimidazole-5-carboxamidine; 2-(2-hydroxy-4-methylphenyl)-1-H-benzoimidazole-5-carboxamidine; 2-(2-hydroxy-5-bromophenyl)-1-H-benzoimidazole-5-carboxamidine; 2-(2-hydroxy-5-chlorobiphenyl-3-yl)-1-H-benzoimidazole-5-carboxamidine; 2-(2-hydroxy-5-fluorophenyl)-1-H-benzoimidazole-5-carboxamidine; 2-(2-hydroxy-5-methoxyphenyl)-1-H-benzoimidazole-5-carboxamidine; 2-(2-hydroxy-5-methylphenyl)-1-H-benzoimidazole-5-carboxamidine; 2-(2-hydroxy-5-nitrophenyl)-1-H-benzoimidazole-5-carboxamidine; 2-(2-hydroxybiphenyl-3-yl)-1-H-benzoimidazole-5-carboxamidine; 2-(2-hydroxyphenyl)-1-H-benzoimidazole-5-carboxamidine; 2-(2-hydroxyphenyl)1H-benzoimidazole-5-carboxamidine; 2-phenyl-1-H-benzoimidazole-5-carboxamidine
Ki: 0.00025 mM for 2-(2-hydroxy-3-bromophenyl)-1-H-benzoimidazole-5-carboxamidine (pH 7.4, 37°C); 0.00028 mM for 2-(2-hydroxy-3-bromo-5-methylphenyl)-1-H-benzoimidazole-5-carboxamidine (pH 7.4, 37°C); 0.0004 mM for 2-(2-hydroxybiphenyl-3-yl)-1-H-benzoimidazole-5-carboxamidine (pH 7.4, 37°C); 0.0005 mM for 2-(2-hydroxy-5-chlorobiphenyl-3-yl)-1-H-benzoimidazole-5-carboxamidine (pH 7.4, 37°C); 0.00055 mM for 2-(2-hydroxy-3-fluorophenyl)-1-H-benzoimidazole-5-carboxamidine (pH 7.4, 37°C); 0.0009 mM for 2-(2-hydroxy-3-nitrophenyl)-1-H-benzoimidazole-5-carboxamidine (pH 7.4, 37°C); 0.0019 mM for 2-(2,6-dihydroxyphenyl)-1-H-benzoimidazole-5-carboxamidine (pH 7.4, 37°C); 0.0028 mM for 2-(2-hydroxy-5-fluorophenyl)-1-H-benzoimidazole-5-carboxamidine (pH 7.4, 37°C); 0.0033 mM for 2-(2-hydroxy-5-nitrophenyl)-1-H-benzoimidazole-5-carboxamidine (pH 7.4, 37°C); 0.0036 mM for 2-(2-hydroxy-5-methoxyphenyl)-1-H-benzoimidazole-5-carboxamidine (pH 7.4, 37°C); 0.0036 mM for 2-(2-hydroxy-3-methoxyphenyl)-1-H-benzoimidazole-5-carboxamidine (pH 7.4, 37°C); 0.0036 mM for 2-(2-hydroxy-4-methylphenyl)-1-H-benzoimidazole-5-carboxamidine (pH 7.4, 37°C); 0.0037 mM for 2-(2-hydroxy-5-bromophenyl)-1-H-benzoimidazole-5-carboxamidine (pH 7.4, 37°C); 0.0039 mM for 2-(1-hydroxynaphthalen-2-yl)-1-H-benzoimidazole-5-carboxamidine (pH 7.4, 37°C); 0.0055 mM for 2-(2-hydroxyphenyl)-1-H-benzoimidazole-5-carboxamidine (pH 7.4, 37°C); 0.0075 mM for 2-(2-hydroxy-5-methylphenyl)-1-H-benzoimidazole-5-carboxamidine (pH 7.4, 37°C); 0.008 mM for 2-(2-hydroxy-3-methylphenyl)-1-H-benzoimidazole-5-carboxamidine (pH 7.4, 37°C); 0.013 mM for 2-(2-hydroxy-4-diethylaminophenyl)-1-H-benzoimidazole-5-carboxamidine (pH 7.4, 37°C); 0.055 mM for 2-phenyl-1-H-benzoimidazole-5-carboxamidine (pH 7.4, 37°C)
Names used: Urokinase-type plasminogen activator

Yang, S.Q.; Craik, C.S. Engineering bidentate macromolecular inhibitors for trypsin and urokinase-type plasminogen activator (1998), J. Mol. Biol., 279, 1001-1011.
Organisms: Homo sapiens
Inhibitors (-): ecotin
Names used: Urokinase-type plasminogen activator
Organism: human

Zeslawska, E.; Jacob, U.; Schweinitz, A.; Coombs, G.; Bode, W.; Madison, E. Crystals of urokinase type plasminogen activator complexes reveal the binding mode of peptidomimetic inhibitors (2003), J. Mol. Biol., 328, 109-118.
Organisms: Homo sapiens
Protein: human
Substrates and products: L-pyroglutamyl-glycyl-L-arginine-p-nitroanilide + H2O -> L-pyroglutamyl-glycyl-L-arginine + 4-nitroaniline
Inhibitors (-): phenethylsulfonamidino-D-seryl-L-alanyl(P2)-L-argininal; phenethylsulfonamidino-D-seryl-L-alanyl-L-argininal
Ki: 0.000002 mM for phenethylsulfonamidino-D-seryl-L-alanyl(P2)-L-argininal (pH 7.4, 37°C, compound uPA-I5); 0.000003 mM for phenethylsulfonamidino-D-seryl-L-alanyl(P2)-L-argininal (pH 7.4, 37°C, compound uPA-I6); 0.000006 mM for phenethylsulfonamidino-D-seryl-L-alanyl(P2)-L-argininal (pH 7.4, 37°C, compound uPA-I3); 0.000014 mM for phenethylsulfonamidino-D-seryl-L-alanyl(P2)-L-argininal (pH 7.4, 37°C, compound uPA-I4); 0.000021 mM for phenethylsulfonamidino-D-seryl-L-alanyl(P2)-L-argininal (pH 7.4, 37°C, compound uPA-I1); 0.000028 mM for phenethylsulfonamidino-D-seryl-L-alanyl(P2)-L-argininal (pH 7.4, 37°C, compound uPA-I2)
Variants: C122S (mutant of the serine proteinase domain)
Molecular weight: 55000 Da
Crystal structure: beta-c-uPA in complex with inhibitor UPA-I1, space group P2(1)2(1)2(1), cell constants a = 53.2 A, b = 54.7 A, c = 82.4 A, beta-c-uPA in complex with inhibitor UPA-I3, space group P2(1)2(1)2(1), cell constants a = 52.9 A, b = 54.7 A, c = 81.4 A, beta-c-uPA in complex with inhibitor UPA-I2, space group P2(1)2(1)2(1), cell constants a = 53.0 A, b = 54.4 A, c = 82.2 A, beta-c-uPA in complex with inhibitor UPA-I5, space group P2(1)2(1)2(1), cell constants a = 53.0 A, b = 54.9 A, c = 82.3 A, beta-c-uPA in complex with inhibitor UPA-I6, space group P2(1)2(1)2(1), cell constants a = 53.5 A, b = 54.8 A, c = 82.4 A, complex by soaking, Ybeta-c-uPA in complex with inhibitor UPA-I6, space group P4(3)2(1)2, cell constants a = 76.7 A, b = 76.7 A, c = 127.5 A, complex by Co-crystallization, beta-c-uPA in complex with inhibitor UPA-I4, space group P4(1)2(1)2, cell constants a = 55.0 A, b = 55.0 A, c = 151.6 A, complex by Co-crystallization
Cloning: mutant C122S expressed in Escherichia coli inclusion bodies, B-chain uPA expressed in S. pastoris
Names used: urokinase type plasminogen activator

Law, B.; Hsiao, J.K.; Bugge, T.H.; Weissleder, R.; Tung, C.H. Optical zymography for specific detection of urokinase plasminogen activator activity in biological samples (2005), Anal. Biochem., 338, 151-158.
Organisms: Homo sapiens
Source tissue: A-2058 cell (melanoma cell); HT-1080 cell (fibrosarcoma cell); HT-29 cell (colon adenocarcinoma cell)
Application: analysis (optical zymography technique that specifically detects enzyme activity in biological samples via fluorescence emission at 695 nm. Method can efficiently distinguish the active two-chain enzyme from its proenzyme and directly measure enzyme activities in different cancer cell lines)

Barber, C.G.; Dickinson, R.P.; Fish, P.V. Selective urokinase-type plasminogen activator (uPA) inhibitors. Part 3: 1-Isoquinolinylguanidines (2004), Bioorg. Med. Chem. Lett., 14, 3227-3230.
Organisms: Homo sapiens
Inhibitors (-): 2-(4-chloro-7-(2-cyano-6-methoxyphenyl)isoquinolin-1-yl)guanidine (comparison of selectivity with t-plasminogen activator and plasmin); 2-(4-chloro-7-(2-methoxyphenyl)isoquinolin-1-yl)guanidine (comparison of selectivity with t-plasminogen activator and plasmin); 2-(4-chloro-7-(3-methoxyphenyl)isoquinolin-1-yl)guanidine (comparison of selectivity with t-plasminogen activator and plasmin); 2-(7-(1,3-benzodioxol-5-yl)-4-chloroisoquinolin-1-yl)guanidine (comparison of selectivity with t-plasminogen activator and plasmin); 2-(7-(1,3-benzodioxol-5-yl)isoquinolin-1-yl)guanidine (comparison of selectivity with t-plasminogen activator and plasmin); 2-(7-phenylisoquinolin-1-yl)guanidine (comparison of selectivity with t-plasminogen activator and plasmin); 3-(4-chloro-1-((diaminomethylene)amino)isoquinolin-7-yl)-5-methoxybenzoic acid (comparison of selectivity with t-plasminogen activator and plasmin); 3-(4-chloro-1-((diaminomethylene)amino)isoquinolin-7-yl)benzoic acid (comparison of selectivity with t-plasminogen activator and plasmin); 4-(4-chloro-1-((diaminomethylene)amino)isoquinolin-7-yl)benzoic acid (comparison of selectivity with t-plasminogen activator and plasmin)
Ki: 0.000009 mM for 3-(4-chloro-1-((diaminomethylene)amino)isoquinolin-7-yl)-5-methoxybenzoic acid; 0.000037 mM for 3-(4-chloro-1-((diaminomethylene)amino)isoquinolin-7-yl)benzoic acid; 0.000082 mM for 4-(4-chloro-1-((diaminomethylene)amino)isoquinolin-7-yl)benzoic acid; 0.000083 mM for 2-(4-chloro-7-(3-methoxyphenyl)isoquinolin-1-yl)guanidine; 0.0001 mM for 2-(4-chloro-7-(2-methoxyphenyl)isoquinolin-1-yl)guanidine; 0.0001 mM for 2-(7-(1,3-benzodioxol-5-yl)-4-chloroisoquinolin-1-yl)guanidine; 0.00018 mM for 2-(4-chloro-7-(2-cyano-6-methoxyphenyl)isoquinolin-1-yl)guanidine; 0.00034 mM for 2-(7-(1,3-benzodioxol-5-yl)isoquinolin-1-yl)guanidine; 0.0004 mM for 2-(7-phenylisoquinolin-1-yl)guanidine